EC 5.5.1.37: catharanthine synthase

Reaction catalysed:
- dehydrosecodine = catharanthine
Comments:
- The enzyme, characterized from the plant Catharanthus roseus (Madagascar periwinkle), is a carboxylesterase-like cyclase that catalyzes a regio- and enantiodivergent [4+2] cycloaddition reaction to generate the iboga scaffold of catharanthine.
- cf. EC 5.5.1.38.
Class: Isomerases (EC 5.-.-.-) > Intramolecular lyases (EC 5.5.-.-) > Intramolecular lyases (EC 5.5.1.-)
Rhea reactions: dehydrosecodine = catharanthine (RHEA:81311)
Pathways recorded on its proteins:
- Alkaloid biosynthesis (1)

Swiss-Prot proteins (1 in 1 organisms):
- Catharanthus roseus (Madagascar periwinkle) (Vinca rosea): CS (A0A2P1GIW2)
